# 5-hydroxytryptamine 2A receptor (gene 5htr2a, UniProt Q8MI10, BMDBP02209)

Organism: Bos taurus
Type: enzyme
General function: Involved in G-protein coupled receptor activity

## Associated metabolites
Serotonin